EC 3.5.1.24: choloylglycine hydrolase (BRENDA) (part 5 of 7)
Reaction: glycocholate + H2O = cholate + glycine

Function (continued):
- physiological function (the enzyme exerts a cholesterol-reducing effect in vivo in the host, male C57BL/6J mice. Also the recombinant strain Lactobacillus casei pWQH01 overexpressing the enzyme from Lactobacillus plantarum strain AR113 shows a cholesterol-reducing effect in vivo in the host, both with a phenotype of reduced body weight. Effects of probiotics on the expression of key genes involved in bile acid and cholesterol metabolism in hypercholesterolemic mice, detailed overview); Lactiplantibacillus plantarum [Wang 2019]

Expression:
- up-regulated (BSH is upregulated by bile salts in the growth medium); Lacticaseibacillus casei [Zhang 2009]
- up-regulated (rapid induction of BSH expression by bile); Lactiplantibacillus plantarum, Lentilactobacillus buchneri, Lactobacillus acidophilus [Patel 2010]

Localisation:
- bile salt hydrolase from Lactobacillus plantarum BBE7 could not be efficiently exported by PelB signal peptide of the general secretory (Sec) pathway; Lactiplantibacillus plantarum [Dong 2015]
- cell surface; Staphylococcus epidermidis [Mukherji 2015]
- cytoplasm (bile salt hydrolase, a hydrolytic and intracellular enzyme, can fold fully in the cytoplasm); Lactiplantibacillus plantarum [Dong 2015]
- cytosol; Lactobacillus johnsonii [Lundeen 1992]
- extracellular; Ligilactobacillus salivarius [Xu 2016]
- intracellular; Lactobacillus acidophilus [Corzo 1999]

Source tissue:
- bile; Bos taurus [Pedrini 2006]
- cell culture (activity detected only in stationary-phase cells); Lactobacillus sp. [Lundeen 1990]
- cell culture (optimization of culture conditions for the production of bile salt hydrolase, overview. Porduction is highest in sucrose- and peptone-grown cells); Lentilactobacillus buchneri [Sridevi 2009c]
- commercial preparation (from bile); Bos taurus [Pedrini 2006]
- small intestine (microflora); Bifidobacterium longum [Kumar 2006]

Post-translational modification:
- proteolytic modification (enzyme BSH undergoes an autocatalytic cleavage of the N-terminal residue to expose the cysteine residue to act as a nucleophile); Ligilactobacillus salivarius [Xu 2019]
- proteolytic modification (the catalytic nucleophil residue has no role in zymogen processing into its corresponding active form, overview); Bifidobacterium longum [Kumar 2006]
- proteolytic modification (the enzyme performs autocatalytic mechanism, overview); Enterococcus faecalis [Chand 2018]

Variants:
- BSH from ATCC 4005 is immobilized in 0.5% gellan gum gel, method, overview; Lentilactobacillus buchneri [Sridevi 2009c]
- BSH from strain ATCC 4005 is immobilized on 0.5% gellan gum gel for potential economic utilization; Lentilactobacillus buchneri [Patel 2010]
- BSH is microencapsulated by foodgrade whey protein-gum arabic, comparison to living Lactobacillus plantarum WCFS1 in vitro, endogenously producing BSH, for its catalytic efficacy. BSH efficacy is better against pancreatin and low gastric pH initially, but its activity decreases further due to proteolytic degradation, whereas WCFS1 cells withstands such conditions. Bile salt deconjugation rates of microencapsulated BSH overproducing cells of strain 80 are 0.0049 mmol/g microcapsule per h towards glycoconjugates and 0.00079 mmol/g microcapsule per h towards tauroconjugates in the simulated gastro-intestine; Lactiplantibacillus plantarum [Patel 2010]
- construction of an isogenic deletion mutant strain DELTAcgh, the growth of the the cgh mutant is inhibited by addition of 5% or 10% bile acid, but is similar to the wild-type strain in absence of bile acids, the mutant enzyme does not confer resistance to bile acids to the organism; Brucella abortus [Delpino 2007]
- construction of deletion mutant BtDELTABtD2086, that is catalytically inactive. Using isogenic strains of wild-type and BSH-deleted Bacteroides thetaiotaomicron, the levels of the bile acid tauro-beta-muricholic acid in monocolonized gnotobiotic mice are selectively modulated. Bacteroides thetaiotaomicron BSH mutant-colonized mice display altered metabolism, including reduced weight gain and respiratory exchange ratios, as well as transcriptional changes in metabolic, circadian rhythm, and immune pathways in the gut and liver; Bacteroides thetaiotaomicron [Yao 2018]
- generation of gene bsh deletion mutant Lactobacillus plantarum strains; Lactiplantibacillus plantarum [Yang 2019]
- knockout of gene bshA gene of strain NCFM decreases the ability to hydrolyze the chenodeoxycholic containing bile salts, e.g., taurochenodeoxycholic acid and glycochenodeoxycholic acid; Lactobacillus acidophilus [Patel 2010]
- recombinant expression of BSH1 in Lactococcus lactis strain NZ9000 results in Lactococcus lactis strain NZ-bsh1 which shows a 2.8fold increased biomass compared to wild-type. The wild-type cytoplasm becomes sparse after exposure to porcine bile salt, and the thickness and smoothness of the cytomembranes are decreased. By contrast, there is no significant decline in the compactness of NZ-bsh1 or NZ-bsh2 cytoplasm under the same stress. Moreover, vesicle-like components emerge in the cytoplasm of cells expressing BSHs, and a similar component is formed around the cytomembrane's surface; Ligilactobacillus salivarius [Bi 2016]
- substitution of the N-terminal Cys with Ser or Thr results in an inactive enzyme, which emphasizes the importance of the presence of cysteine. The enzyme is immobilized by micro-encapsulation showing low acid resistance; Bifidobacterium longum [Patel 2010]
- the enzyme is immobilized by micro-encapsulation. The microcapsules metabolize glyco- and tauroconjugated bile salts at rates of 0.0102 and 0.00185 mmol/g microcapsule per hour, respectively, and show better acid resistance. They exhibit an improved deconjugation with 49.4% of glycoconjugates per h in a simulated human gastrointestinal model and complete deconjugation after 4 h; Limosilactobacillus reuteri [Patel 2010]
- the pBSH plasmid bearing original bsh gene from Lactobacillus salivarius NRRL B-30514 is used as parent vector for site-directed mutagenesis. Construction of truncated mutant DELTA164-171, which is catalytically inactive; Ligilactobacillus salivarius [Xu 2019]
- three twin-arginine signal peptides from twin-arginine translocation (Tat) pathway are synthesized, fused with bsh gene, inserted into expression vectors pET-20b(+) and pET-22b(+), and transformed into four different Escherichia coli hosts, respectively. Periplasmic export across the cytoplasmic membrane of bile salt hydrolase expressed in recombinant Escherichia coli by the twin-arginine signal peptides is achieved. Among the 24 recombinant bacteria obtained, Escherichia coli strain BL21(DE3) pLysS (pET-20b(+)-dmsA-bsh) shows the highest BSH activity in periplasmic fraction, which is further increased to 1.21 U/ml by orthogonal experimental design, overview. The presence of BSH in the periplasm is proven to be caused by the export rather than cell leakage. Export across the cytoplasmic membrane is initiated by the interaction of the signal peptides with the Tat export machinery, which in Escherichia coli is made up of the membrane protein TatABC; Lactiplantibacillus plantarum [Dong 2015]
- biotechnology (enzyme activity and resistance to toxicity of bile salts are unrelated, but enzyme activity is important for Lactobacillus colonization of human intestine); Lactobacillus spp. [Moser 2001]
- C1A (site-directed mutagenesis, residue Cys1 is situated at the tip of strand beta1, inactive mutant, structure analysis in comparison to the wild-type enzyme); Bifidobacterium longum [Kumar 2006]
- C2S (site-directed mutagenesis, almost inactive mutant that shows very low remaining actiivty only with taurocholic acid); Ligilactobacillus salivarius [Xu 2019]
- E270A (site-directed mutagenesis, the mutant shows increased activity and altered substrate specificity compared to wild-type); Ligilactobacillus salivarius [Xu 2019]
- E270A (site-directed mutagenesis, the mutant shows reduced activity and altered substrate specificity compared to wild-type); Ligilactobacillus salivarius [Xu 2019]
- F65A (site-directed mutagenesis, the mutant shows reduced activity and altered substrate specificity compared to wild-type); Ligilactobacillus salivarius [Xu 2019]
- N171A (site-directed mutagenesis, the mutant shows reduced activity and altered substrate specificity compared to wild-type); Ligilactobacillus salivarius [Xu 2019]
- N79V (site-directed mutagenesis, the V79 mutation results in a stable enzyme, but reduces the catalytic activity and alters the substrate specificity of the enzyme); Lactiplantibacillus plantarum [Oeztuerk 2019]
- N79W (site-directed mutagenesis, the mutant shows a drastic decrease in both expression and BSH activity and no penicillin V acylase activity compared to the wild-type enzyme); Enterococcus faecalis [Chand 2018]
- N79Y (site-directed mutagenesis, the mutant shows good expression retaining about 88% wild-type BSH activity but has no penicillin V acylase activity); Enterococcus faecalis [Chand 2018]
- Q257A (site-directed mutagenesis, the mutant shows reduced activity and altered substrate specificity compared to wild-type); Ligilactobacillus salivarius [Xu 2019]
- T2A (site-directed mutagenesis, the mutant shows reduced activity and kcat, structure analysis in comparison to the wild-type enzyme); Bifidobacterium longum [Kumar 2006]
- Y20W/N79W (site-directed mutagenesis, the mutant shows a drastic decrease in both expression and BSH activity and no penicillin V acylase activity compared to the wild-type enzyme); Enterococcus faecalis [Chand 2018]
- Y24F (site-directed mutagenesis, the mutant shows reduced activity and altered substrate specificity compared to wild-type); Ligilactobacillus salivarius [Xu 2019]

Subunits:
- computational structure comparisons; Clostridium perfringens [Rossocha 2005]
- overall structures of GCA-soaked lsBSH complex. It consists of two tetramers, which are composed of chains A, B, C, D, E, F, G and H. In each lsBSH tetramer, one monomer is in complex with the substrate glycocholic acid, while the remaining monomers are in complex with the product cholic acid. Molecular dynamic simulations using lsBSH-GCA complex (PDB ID 5Y7P) as template. Structure comparisons, overview; Ligilactobacillus salivarius [Xu 2019]
- the structural analysis reveals a reduced secondary structure content compared to other known BSH structures, particularly devoid of an anti-parallel beta-sheet in the assembly loop and part of a beta-strand is converted to increase the length of a substrate binding loop 2. Three-dimensional structure analysis, overview; Enterococcus faecalis [Chand 2018]
- x * 27000-30000, about, recombinant enzyme, SDS-PAGE; Enterococcus faecalis [Chand 2016]
- x * 32000, recombinant His-tagged enzyme, SDS-PAGE; Lactobacillus acidophilus [Lin 2014]
- x * 32500, SDS-PAGE; Bacteroides fragilis [Stellwag 1976]
- x * 34000, SDS-PAGE; Lactobacillus johnsonii [Dong 2018]
- x * 35000, SDS-PAGE; Bifidobacterium longum subsp. infantis, Bifidobacterium bifidum, Bifidobacterium longum subsp. Longum, Bifidobacterium longum subsp. suis, Bifidobacterium animalis, Bifidobacterium pseudocatenulatum [Kim 2004, Dong 2018]
- x * 35700, SDS-PAGE; Ligilactobacillus salivarius [Dong 2018]
- x * 35718, BSH3, sequence calculation; Lactiplantibacillus plantarum [Oeztuerk 2018]
- x * 35800, recombinant enzyme, SDS-PAGE; Lactobacillus johnsonii [Allain 2018a]
- x * 36000, SDS-PAGE; Ligilactobacillus salivarius [Dong 2018]
- x * 36000, isoform BSH4, SDS-PAGE; Lactiplantibacillus plantarum [Ren 2012]
- x * 36100, SDS-PAGE; Clostridium perfringens, Ligilactobacillus salivarius, Limosilactobacillus reuteri [Dong 2018]
- x * 36166, BSH4, sequence calculation; Lactiplantibacillus plantarum [Oeztuerk 2018]
- x * 36200, SDS-PAGE; Lactobacillus gasseri [Dong 2018]
- x * 36400, SDS-PAGE; Lactobacillus johnsonii [Dong 2018]
- x * 36500, SDS-PAGE; Limosilactobacillus fermentum, Ligilactobacillus salivarius [Dong 2018]
- x * 36523, BSH2, sequence calculation; Lactiplantibacillus plantarum [Oeztuerk 2018]
- x * 36600, SDS-PAGE; Lactobacillus johnsonii [Dong 2018]
- x * 37000, BSH from strain CK102; Lactiplantibacillus plantarum [Patel 2010]
- x * 37000, SDS-PAGE; Lactiplantibacillus plantarum, Enterococcus faecalis, Ligilactobacillus salivarius, Lactobacillus gasseri, Lactobacillus acidophilus [Dong 2018]
- x * 37000, about, sequence calculation, x * 37000-40000, recombinant His-tagged enzyme, SDS-PAGE; Lacticaseibacillus rhamnosus [Kaya 2017]
- x * 37000, isoform BSH1, SDS-PAGE; Lactiplantibacillus plantarum [Ren 2012]
- x * 37000, isoform BSH3, SDS-PAGE; Lactiplantibacillus plantarum [Ren 2012]
- x * 37000, recombinant His-tagged enzyme, SDS-PAGE; Lactiplantibacillus plantarum [Dong 2013]
- x * 37000, recombinant enzyme, SDS-PAGE; Ligilactobacillus salivarius, Lactobacillus gasseri [Bi 2016, Rani 2017]
- x * 37077, BSH1, sequence calculation; Lactiplantibacillus plantarum [Oeztuerk 2018]
- x * 37100, SDS-PAGE; Lacticaseibacillus rhamnosus, Lactobacillus acidophilus [Dong 2018]
- x * 37100, recombinant enzyme, SDS-PAGE; Lactobacillus johnsonii [Allain 2018a]
- x * 37400, recombinant enzyme, SDS-PAGE; Lactobacillus johnsonii [Allain 2018a]
- x * 37500, SDS-PAGE; Ligilactobacillus salivarius [Dong 2018]
- x * 38000, SDS-PAGE; Lactobacillus johnsonii [Dong 2018]
- x * 39000, isoform BSH2, SDS-PAGE; Lactiplantibacillus plantarum [Ren 2012]
- x * 42000, SDS-PAGE; Lactobacillus johnsonii [Dong 2018]
- dimer; Ligilactobacillus salivarius [Xu 2016]
- homodimer; Brevibacillus sp. [Sridevi 2009b]
- homodimer (2 * 56000); Brevibacillus sp. [Patel 2010]
- homotetramer; Bifidobacterium longum [Kumar 2007]
- homotetramer (4 * 35000, SDS-PAGE); Bifidobacterium animalis subsp. lactis [Jarocki 2011]
- homotetramer (4 * 36000, recombinant isozyme BSH1, SDS-PAGE); Ligilactobacillus salivarius [Bi 2013]
- homotetramer (4 * 36000, recombinant isozyme BSH2, SDS-PAGE); Ligilactobacillus salivarius [Bi 2013]
- homotetramer (4 * 36500, SDS-PAGE); Bifidobacterium longum [Kumar 2004]
- oligomer (x * 35000, DS-PAGE); Bifidobacterium pseudocatenulatum, Bifidobacterium longum [Jarocki 2014]
- tetramer; Enterococcus faecalis [Chand 2018]
- tetramer (4 * 35042); Bifidobacterium longum [Patel 2010]
- tetramer (secondary structure, the enzyme possesses an alphabetabetaalpha tetra-lamellar tertiary structure arrangement, crystal structure analysis); Bifidobacterium longum [Kumar 2006]
- tetramer (the enzyme contains an N-terminal thiol hydrolase activity site, quarternary structure, crystal structure analysis, overview); Clostridium perfringens [Rossocha 2005]
- trimer (BSHalpha and BSHbeta are combined to form native homo- and heterotrimers); Lactobacillus johnsonii [Patel 2010]
- trimer (alpha1,beta2, bile salt hydrolase C, 1 * 42000 + 2 * 38000, SDS-PAGE); Lactobacillus johnsonii [Lundeen 1992]
- trimer (alpha2beta1, bile salt hydrolase B, 3 * 38000, SDS-PAGE); Lactobacillus johnsonii [Lundeen 1992]
- trimer (alpha3, 3 * 42000, bile salt hydrolase A, SDS-PAGE); Lactobacillus johnsonii [Lundeen 1992]
- trimer (beta3, bile salt hydrolase D, 3 * 38000, SDS-PAGE); Lactobacillus johnsonii [Lundeen 1992]
- x * 36490, sequence calculation, x * 36500, recombinant His6-tagged enzyme, SDS-PAGE; Limosilactobacillus fermentum [Kumar 2013]

Molecular weight:
- 105000 Da; Lactobacillus johnsonii [Dong 2018]
- 105000 Da (bile salt hydrolase B, nondenaturing PAGE); Lactobacillus johnsonii [Lundeen 1992]
- 107000-124000 Da; Bifidobacterium longum subsp. suis [Dong 2018]
- 107000-124000 Da (native enzyme, gel filtration); Bifidobacterium longum [Jarocki 2014]
- 115000 Da; Lactobacillus johnsonii [Dong 2018]
- 115000 Da (bile salt hydrolase A, nondenaturing PAGE); Lactobacillus johnsonii [Lundeen 1992]
- 120000-140000 Da; Bifidobacterium animalis [Dong 2018]
- 120000-140000 Da (gel filtration); Bifidobacterium animalis subsp. lactis [Jarocki 2011]
- 123000-154000 Da; Bifidobacterium pseudocatenulatum [Dong 2018]
- 123000-154000 Da (native enzyme, gel filtration); Bifidobacterium pseudocatenulatum [Jarocki 2014]
- 125000-130000 Da; Bifidobacterium longum subsp. Longum [Dong 2018]
- 125000-150000 Da; Bifidobacterium longum [Patel 2010]
- 126000 Da (strain O16, L1, and ATCC 43121, gel filtration); Lactobacillus acidophilus [Corzo 1999]
- 140000 Da; Bifidobacterium longum, Enterococcus faecalis, Ligilactobacillus salivarius [Kumar 2007, Dong 2018]
- 140000 Da (recombinant isozyme BSH1, gel filtration); Ligilactobacillus salivarius [Bi 2013]
- 140000-150000 Da; Lactiplantibacillus plantarum, Bifidobacterium bifidum [Dong 2018]
- 140000-150000 Da (recombinant His-tagged enzyme, gel filtration); Lactiplantibacillus plantarum [Dong 2013]
- 142000 Da; Ligilactobacillus salivarius [Dong 2018]
- 142000 Da (recombinant isozyme BSH2, gel filtration); Ligilactobacillus salivarius [Bi 2013]
- 146000 Da (gel filtration); Bifidobacterium longum [Kumar 2004]
- 147000 Da; Clostridium perfringens [Dong 2018]
- 250000 Da (gel filtration); Bacteroides fragilis [Stellwag 1976]
- 28000 Da (monomer, determined by SDS-PAGE); Brevibacillus sp. [Sridevi 2009b]
- 28200 Da (monomer, determined by MALDI-TOF analysis); Brevibacillus sp. [Sridevi 2009b]
- 32000 Da (x * 32000, recombinant His-tagged enzyme, SDS-PAGE); Lactobacillus acidophilus [Lin 2014]
- 32500 Da (x * 32500, SDS-PAGE); Bacteroides fragilis [Stellwag 1976]
- 35000 Da (4 * 35000, SDS-PAGE); Bifidobacterium animalis subsp. lactis [Jarocki 2011]
- 35000 Da (x * 35000, DS-PAGE); Bifidobacterium pseudocatenulatum, Bifidobacterium longum [Jarocki 2014]
- 35000 Da (x * 35000, SDS-PAGE); Bifidobacterium longum subsp. infantis [Kim 2004]
- 35042 Da (4 * 35042); Bifidobacterium longum [Patel 2010]
- 36000 Da (4 * 36000, recombinant isozyme BSH1, SDS-PAGE); Ligilactobacillus salivarius [Bi 2013]
- 36000 Da (4 * 36000, recombinant isozyme BSH2, SDS-PAGE); Ligilactobacillus salivarius [Bi 2013]
- 36000 Da (x * 36000, isoform BSH4, SDS-PAGE); Lactiplantibacillus plantarum [Ren 2012]
- 36490 x * 36490, sequence calculation, x * 36500, recombinant His6-tagged enzyme, SDS-PAGE; Limosilactobacillus fermentum [Kumar 2013]
- 36500 Da (4 * 36500, SDS-PAGE); Bifidobacterium longum [Kumar 2004]
- 36500 x * 36490, sequence calculation, x * 36500, recombinant His6-tagged enzyme, SDS-PAGE; Limosilactobacillus fermentum [Kumar 2013]
- 37000 Da (x * 37000, BSH from strain CK102); Lactiplantibacillus plantarum [Patel 2010]
- 37000 Da (x * 37000, isoform BSH1, SDS-PAGE); Lactiplantibacillus plantarum [Ren 2012]
- 37000 Da (x * 37000, isoform BSH3, SDS-PAGE); Lactiplantibacillus plantarum [Ren 2012]
- 37000 Da (x * 37000, recombinant His-tagged enzyme, SDS-PAGE); Lactiplantibacillus plantarum [Dong 2013]
- 38000 Da (alpha1,beta2, bile salt hydrolase C, 1 * 42000 + 2 * 38000, SDS-PAGE); Lactobacillus johnsonii [Lundeen 1992]
- 38000 Da (alpha2beta1, bile salt hydrolase B, 3 * 38000, SDS-PAGE); Lactobacillus johnsonii [Lundeen 1992]
- 38000 Da (beta3, bile salt hydrolase D, 3 * 38000, SDS-PAGE); Lactobacillus johnsonii [Lundeen 1992]
- 39000 Da (x * 39000, isoform BSH2, SDS-PAGE); Lactiplantibacillus plantarum [Ren 2012]
- 42000 Da (alpha1,beta2, bile salt hydrolase C, 1 * 42000 + 2 * 38000, SDS-PAGE); Lactobacillus johnsonii [Lundeen 1992]
- 42000 Da (alpha3, 3 * 42000, bile salt hydrolase A, SDS-PAGE); Lactobacillus johnsonii [Lundeen 1992]
- 56000 Da (2 * 56000); Brevibacillus sp. [Patel 2010]
- 56000 Da (native protein, determined by gel filtration); Brevibacillus sp. [Sridevi 2009b]
- 80000 Da; Limosilactobacillus reuteri [Dong 2018]
- 80000 Da (bile salt hydrolase D, nondenaturing PAGE); Lactobacillus johnsonii [Lundeen 1992]
- 95000 Da (bile salt hydrolase C, nondenaturing PAGE); Lactobacillus johnsonii [Lundeen 1992]

pH optimum:
- 3.5-4.5 (strain L1 and ATCC 43121, deconjugation of taurocholate); Lactobacillus acidophilus [Corzo 1999]
- 3.8-4.5; Lactobacillus johnsonii [Dong 2018]
- 3.8-4.5 (bile salt hydrolase A and B); Lactobacillus sp. [Lundeen 1990]
- 4 (recombinant enzyme); Lactobacillus gasseri [Ba 2018]
- 4-5.5 (strain ATCC 43121, strain 016 and strain L1, deconjugation of glycocholate); Lactobacillus acidophilus [Corzo 1999]
- 4.2-4.5 (bile salt hydrolase A, B, C or D); Lactobacillus johnsonii [Lundeen 1992]
- 4.5; Bacteroides fragilis, Clostridium perfringens [Stellwag 1976, Dong 2018]
- 4.7-5.5; Lactiplantibacillus plantarum [Dong 2018]
- 4.7-6.5; Bifidobacterium animalis [Dong 2018]
- 5; Bifidobacterium pseudocatenulatum, Bifidobacterium longum, Enterococcus faecalis, Lactobacillus johnsonii, Bifidobacterium longum subsp. suis [Jarocki 2014, Dong 2018]
- 5 (assay at); Enterococcus faecium, Enterococcus faecalis [Chand 2016]
- 5 (isozyme BSH A); Lactobacillus johnsonii [Chae 2013]
- 5 (isozyme BSH C); Lactobacillus johnsonii [Chae 2013]
- 5-6 (strain O16, deconjugation of taurocholate); Lactobacillus acidophilus [Corzo 1999]
- 5-7; Bifidobacterium longum subsp. Longum [Dong 2018]
- 5.1; Bifidobacterium animalis subsp. lactis [Jarocki 2011]
- 5.2; Limosilactobacillus reuteri [Dong 2018]
- 5.4 (recombinant enzyme); Ligilactobacillus salivarius [Wang 2012]
- 5.5; Lactobacillus johnsonii, Ligilactobacillus salivarius, Lactobacillus gasseri [Dong 2018]
- 5.5 (recombinant enzyme); Lactobacillus gasseri [Rani 2017]
- 5.5-6; Ligilactobacillus salivarius [Dong 2018]
- 5.5-6 (isozyme BSH2); Ligilactobacillus salivarius [Bi 2013]
- 5.5-7; Ligilactobacillus salivarius [Dong 2018]
- 5.5-7 (isozyme BSH1, broad optimum); Ligilactobacillus salivarius [Bi 2013]
- 5.6-5.8; Clostridium perfringens [Nair 1967]
- 6; Lactobacillus acidophilus, Lactiplantibacillus plantarum, Lactobacillus johnsonii, Limosilactobacillus fermentum, Bifidobacterium animalis [Oh 2008, Dong 2018]
- 6 (assay at); Lactobacillus acidophilus, Bifidobacterium longum, Bifidobacterium bifidum, Bifidobacterium breve, Bifidobacterium pseudolongum, Bifidobacterium adolescentis, Bifidobacterium animalis, Ligilactobacillus salivarius, Lactiplantibacillus plantarum [Lin 2014, Jarocki 2014, Smith 2014, Dong 2015, Oeztuerk 2019, Xu 2019, Brandvold 2019]
- 6 (recombinant His-tagged enzyme); Lactiplantibacillus plantarum [Dong 2013]
- 6.5; Bifidobacterium longum, Ligilactobacillus salivarius [Kumar 2007, Dong 2018]
- 6.5 (activity assay); Lactiplantibacillus plantarum WCFS1, Brevibacillus sp. [Lambert 2008a, Sridevi 2009b]
- 6.5 (assay at); Bifidobacterium adolescentis, Bifidobacterium longum, Bifidobacterium bifidum, Bifidobacterium longum subsp. infantis, Lactiplantibacillus plantarum [Kim 2005, Kumar 2006, Kim 2004, Yang 2019]
- 6.5 (bile salt hydrolase assay); Brevibacillus sp. [Sridevi 2009a]
- 6.7; Staphylococcus epidermidis [Mukherji 2015]
- 7; Lentilactobacillus buchneri [Sridevi 2009c]
- 7-8; Brucella abortus [Delpino 2007]
- 7.5 (assay at); Enterococcus faecalis, Lactobacillus johnsonii [Chand 2018, Allain 2018a]
- 8; Stenotrophomonas maltophilia [Pedrini 2006]
- 9; Brevibacillus sp. [Sridevi 2009b]

References:
[Nair 1967] Nair, P.P.; Gordon, M.; Reback, J. The enzymatic cleavage of the carbon-nitrogen bond in 3alpha,7alpha,12alpha-trihydroxy-5beta-cholan-24-oylglycine (1967), J. Biol. Chem., 242, 7-11.
[Stellwag 1976] Stellwag, E.J.; Hylemon, P.B. Purification and characterization of bile salt hydrolase from Bacteroides fragilis subsp. fragilis (1976), Biochim. Biophys. Acta, 452, 165-176.
[Lundeen 1992] Lundeen, S.G.; Savage, D.C. Multiple forms of bile salt hydrolase from Lactobacillus sp. strain 100-100 (1992), J. Bacteriol., 174, 7217-7220.
[Lundeen 1990] Lundeen, S.G.; Savage, D.S. Characterization and purification of bile salt hydrolase from Lactobacillus sp. strain 100-100 (1990), J. Bacteriol., 172, 4171-4177.
[Corzo 1999] Corzo, G.; Gilliland, S.E. Bile salt hydrolase activity of three strains of Lactobacillus acidophilus (1999), J. Dairy Sci., 82, 472-480.
[Kumar 2004] Kumar, R.S.; Brannigan, J.A.; Pundle, A.; Prabhune, A.; Dodson, G.G.; Suresh, C.G. Expression, purification, crystallization and preliminary X-ray diffraction analysis of conjugated bile salt hydrolase from Bifidobacterium longum (2004), Acta Crystallogr. Sect. D, 60, 1665-1667.
[Moser 2001] Moser, S.A.; Savage, D.C. Bile salt hydrolase activity and resistance to toxicity of conjugated bile salts are unrelated properties in lactobacilli (2001), Appl. Environ. Microbiol., 67, 3476-3480.
[Rossocha 2005] Rossocha, M.; Schultz-Heienbrok, R.; von Moeller, H.; Coleman, J.P.; Saenger, W. Conjugated bile acid hydrolase is a tetrameric N-terminal thiol hydrolase with specific recognition of its cholyl but not of its tauryl product (2005), Biochemistry, 44, 5739-5748.
[Kim 2005] Kim, G.B.; Brochet, M.; Lee, B.H. Cloning and characterization of a bile salt hydrolase (bsh) from Bifidobacterium adolescentis (2005), Biotechnol. Lett., 27, 817-822.
[Delpino 2007] Delpino, M.V.; Marchesini, M.I.; Estein, S.M.; Comerci, D.J.; Cassataro, J.; Fossati, C.A.; Baldi, P.C. A bile salt hydrolase of Brucella abortus contributes to the establishment of a successful infection through the oral route in mice (2007), Infect. Immun., 75, 299-305.
[Kumar 2006] Kumar, R.S.; Brannigan, J.A.; Prabhune, A.A.; Pundle, A.V.; Dodson, G.G.; Dodson, E.J.; Suresh, C.G. Structural and functional analysis of a conjugated bile salt hydrolase from Bifidobacterium longum reveals an evolutionary relationship with penicillin V acylase (2006), J. Biol. Chem., 281, 32516-32525.
[Kim 2004] Kim, G.B.; Yi, S.H.; Lee, B.H. Purification and characterization of three different types of bile salt hydrolases from Bifidobacterium strains (2004), J. Dairy Sci., 87, 258-266.
[Pedrini 2006] Pedrini, P.; Andreotti, E.; Guerrini, A.; Dean, M.; Fantin, G.; Giovannini, P.P. Xanthomonas maltophilia CBS 897.97 as a source of new 7beta- and 7alpha-hydroxysteroid dehydrogenases and cholylglycine hydrolase: improved biotransformations of bile acids (2006), Steroids, 71, 189-198.
[Kumar 2007] Kumar, R.S.; Suresh, C.G.; Brannigan, J.A.; Dodson, G.G.; Gaikwad, S.M. Bile salt hydrolase, the member of Ntn-hydrolase family: differential modes of structural and functional transitions during denaturation (2007), IUBMB Life, 59, 118-125.
[Oh 2008] Oh, H.K.; Lee, J.Y.; Lim, S.J.; Kim, M.J.; Kim, G.B.; Kim, J.H.; Hong, S.K.; Kang, D.K. Molecular cloning and characterization of a bile salt hydrolase from Lactobacillus acidophilus PF01 (2008), J. Microbiol. Biotechnol., 18, 449-456.
[Sridevi 2009a] Sridevi, N.; Prabhune, A.A. Brevibacillus sp: A novel thermophilic source for the production of bile salt hydrolase (2009), Appl. Biochem. Biotechnol., 157, 254-262.
[Lambert 2008a] Lambert, J.M.; Bongers, R.S.; de Vos, W.M.; Kleerebezem, M. Functional analysis of four bile salt hydrolase and penicillin acylase family members in Lactobacillus plantarum WCFS1 (2008), Appl. Environ. Microbiol., 74, 4719-4726.
[Sridevi 2009b] Sridevi, N.; Srivastava, S.; Khan, B.M.; Prabhune, A.A. Characterization of the smallest dimeric bile salt hydrolase from a thermophile Brevibacillus sp (2009), Extremophiles, 13, 363-370.
[Zhang 2009] Zhang, W.; Wu, R.; Sun, Z.; Sun, T.; Meng, H.; Zhang, H. Molecular cloning and characterization of bile salt hydrolase in Lactobacillus casei Zhang (2009), Ann. Microbiol., 59, 721-726.
[Patel 2010] Patel, A.K.; Singhania, R.R.; Pandey, A.; Chincholkar, S.B. Probiotic bile salt hydrolase: current developments and perspectives (2010), Appl. Biochem. Biotechnol., 162, 166-180.
[Sridevi 2009c] Sridevi, N.; Vishwe, P.; Prabhune, A. Hypocholesteremic effect of bile salt hydrolase from Lactobacillus buchneri ATCC 4005 (2009), Food Res. Int., 42, 516-520.
[Ren 2012] Ren, J.; Sun, K.; Wu, Z.; Yao, J.; Guo, B. All 4 bile salt hydrolase proteins are responsible for the hydrolysis activity in Lactobacillus plantarum ST-III (2012), J. Food Sci., 76, M622-M628.
[Jarocki 2011] Jarocki, P. Molecular characterization of bile salt hydrolase from Bifidobacterium animalis subsp. lactis Bi30 (2011), J. Microbiol. Biotechnol., 21, 838-845.
[Wang 2012] Wang, Z.; Zeng, X.; Mo, Y.; Smith, K.; Guo, Y.; Lin, J. Identification and characterization of a bile salt hydrolase from Lactobacillus salivarius for development of novel alternatives to antibiotic growth promoters (2012), Appl. Environ. Microbiol., 78, 8795-8802.
[Chae 2013] Chae, J.P.; Valeriano, V.D.; Kim, G.B.; Kang, D.K. Molecular cloning, characterization and comparison of bile salt hydrolases from Lactobacillus johnsonii PF01 (2013), J. Appl. Microbiol., 114, 121-133.
[Dong 2013] Dong, Z.; Zhang, J.; Lee, B.; Li, H.; Du, G.; Chen, J. Secretory expression and characterization of a bile salt hydrolase from Lactobacillus plantarum in Escherichia coli (2013), J. Mol. Catal. B, 93, 57-64.
[Bi 2013] Bi, J.; Fang, F.; Lu, S.; Du, G.; Chen, J. New insight into the catalytic properties of bile salt hydrolase (2013), J. Mol. Catal. B, 96, 46-51.
[Kumar 2013] Kumar, R.; Rajkumar, H.; Kumar, M.; Varikuti, S.R.; Athimamula, R.; Shujauddin, M.; Ramagoni, R.; Kondapalli, N. Molecular cloning, characterization and heterologous expression of bile salt hydrolase (Bsh) from Lactobacillus fermentum NCDO394 (2013), Mol. Biol. Rep., 40, 5057-5066.
[Lin 2014] Lin, J.; Negga, R.; Zeng, X.; Smith, K. Effect of bile salt hydrolase inhibitors on a bile salt hydrolase from Lactobacillus acidophilus (2014), Pathogens, 3, 947-956.
[Jarocki 2014] Jarocki, P.; Podlesny, M.; Glibowski, P.; Targonski, Z. A new insight into the physiological role of bile salt hydrolase among intestinal bacteria from the genus Bifidobacterium (2014), PLoS ONE, 9, e114379.
[Smith 2014] Smith, K.; Zeng, X.; Lin, J. Discovery of bile salt hydrolase inhibitors using an efficient high-throughput screening system (2014), PLoS ONE, 9, e85344.
[Xu 2016] Xu, F.; Guo, F.; Hu, X.J.; Lin, J. Crystal structure of bile salt hydrolase from Lactobacillus salivarius (2016), Acta Crystallogr. Sect. F, 72, 376-381 .
[Mukherji 2015] Mukherji, R.; Prabhune, A. Possible correlation between bile salt hydrolysis and AHL deamidation Staphylococcus epidermidis RM1, a potent quorum quencher and bile salt hydrolase producer (2015), Appl. Biochem. Biotechnol., 176, 140-150 .
[Dong 2015] Dong, Z.; Zhang, J.; Du, G.; Chen, J.; Li, H.; Lee, B. Periplasmic export of bile salt hydrolase in Escherichia coli by the twin-arginine signal peptides (2015), Appl. Biochem. Biotechnol., 177, 458-471 .
[Chand 2018] Chand, D.; Panigrahi, P.; Varshney, N.; Ramasamy, S.; Suresh, C.G. Structure and function of a highly active bile salt hydrolase (BSH) from Enterococcus faecalis and post-translational processing of BSH enzymes (2018), Biochim. Biophys. Acta, 1866, 507-518 .
[Bi 2016] Bi, J.; Liu, S.; Du, G.; Chen, J. Bile salt tolerance of Lactococcus lactis is enhanced by expression of bile salt hydrolase thereby producing less bile acid in the cells (2016), Biotechnol. Lett., 38, 659-665 .
[Yao 2018] Yao, L.; Seaton, S.C.; Ndousse-Fetter, S.; Adhikari, A.A.; DiBenedetto, N.; Mina, A.I.; Banks, A.S.; Bry, L.; Devlin, A.S. A selective gut bacterial bile salt hydrolase alters host metabolism (2018), eLife, 7, e37182 .
[Yang 2019] Yang, Y.; Liu, Y.; Zhou, S.; Huang, L.; Chen, Y.; Huan, H. Bile salt hydrolase can improve Lactobacillus plantarum survival in gastrointestinal tract by enhancing their adhesion ability (2019), FEMS Microbiol. Lett., 366, fnz100 .
[Kaya 2017] Kaya, Y.; Koek, M.; Oeztuerk, M. Molecular cloning, expression and characterization of bile salt hydrolase from Lactobacillus rhamnosus E9 strain (2017), Food Biotechnol., 31, 128-140 .
[Oeztuerk 2018] Oeztuerk, M.; Aydin, Y.; Kilicsaymaz, Z.; Oenal, C.; Ba, N. Molecular cloning, characterization, and comparison of four bile salt hydrolase-related enzymes from Lactobacillus plantarum GD2 of human origin (2018), Food Biotechnol., 32, 191-205 .
[Ba 2018] Ba, N.; Oeztuerk, M. Molecular cloning and characterization of bile salt hydrolase from Lactobacillus gasseri ATCC 33323 strain (2018), Food Biotechnol., 32, 95-111 .
[Wang 2019] Wang, G.; Huang, W.; Xia, Y.; Xiong, Z.; Ai, L. Cholesterol-lowering potentials of Lactobacillus strain overexpression of bile salt hydrolase on high cholesterol diet-induced hypercholesterolemic mice (2019), Food Funct., 10, 1684-1695 .
[Rani 2017] Rani, R.P.; Anandharaj, M.; Ravindran, A.D. Characterization of bile salt hydrolase from Lactobacillus gasseri FR4 and demonstration of its substrate specificity and inhibitory mechanism using molecular docking analysis (2017), Front. Microbiol., 8, 1004 .
[Allain 2018a] Allain, T.; Chaouch, S.; Thomas, M.; Vallee, I.; Buret, A.; Langella, P.; Grellier, P.; Polack, B.; Bermudez-Humaran, L.; Florent, I. Bile-salt-hydrolases from the probiotic strain Lactobacillus johnsonii La1 mediate anti-giardial activity in vitro and in vivo (2018), Front. Microbiol., 8, 2707 .
[Oeztuerk 2019] Oeztuerk, M.; Oenal, C. Asparagine 79 is an important amino acid for catalytic activity and substrate specificity of bile salt hydrolase (BSH) (2019), Mol. Biol. Rep., 46, 4361-4368 .
[Chand 2016] Chand, D.; Ramasamy, S.; Suresh, C. A highly active bile salt hydrolase from Enterococcus faecalis shows positive cooperative kinetics (2016), Process Biochem., 51, 263-269 .
[Dong 2018] Dong, Z.; Lee, B.H. Bile salt hydrolases structure and function, substrate preference, and inhibitor development (2018), Protein Sci., 27, 1742-1754 .
[Xu 2019] Xu, F.; Hu, X.J.; Singh, W.; Geng, W.; Tikhonova, I.G.; Lin, J. The complex structure of bile salt hydrolase from Lactobacillus salivarius reveals the structural basis of substrate specificity (2019), Sci. Rep., 9, 12438 .
[Brandvold 2019] Brandvold, K.R.; Weaver, J.M.; Whidbey, C.; Wright, A.T. A continuous fluorescence assay for simple quantification of bile salt hydrolase activity in the gut microbiome (2019), Sci. Rep., 9, 1359 .